Pathway figure: Signaling pathway with UPS-related muscle wasting in cardiac cachexia
Paper: Targeting MuRF1 to Combat Skeletal Muscle Wasting in Cardiac Cachexia: Mechanisms and Therapeutic Prospects. Xiaotong Liu, et al. Med Sci Monit. 2024;30(NA). PMC11512513, F3
Automatic matches of the figure's words to Homo sapiens gene names (unchecked): IGF1, TNF, IL6, IGF1R, IRS1, MTOR, TRIM63

Caption: In cardiac cachexia, muscle wasting is driven by disruptions in the anabolic-catabolic balance. (1) During anabolic phases, IGF1 binds to the both the IGF-1 receptor (IGF1R) and the insulin receptor (IR), leading to the phosphorylation of insulin receptor substrate 1 (IRS1) and activation of the PI3K-Akt-mTOR signaling pathway, which promotes protein synthesis. However, this anabolic signaling is often impaired in CHF. (2) During catabolic phases, myostatin, pro-inflammatory cytokines such as TNFα, IL-1, and IL-6, Ang-II, and glucocorticoids bind to their respective receptors and initiate the transcription of atrophy-related genes Trim63 and Fbxo32 via the NF-κB, Foxo, and SMAD signaling pathways. This results in increased expression of E3 ubiquitin ligases, MuRF1, and MAFbx/atrogin-1, leading to protein degradation through UPS activation. Created with Microsoft® Excel® 2021MSO (version 2407 Build 16.0.17830.20166)
